Olfr640 (MGI:MGI:3030474)
GO-CAM causal activity model. Organism: Mus musculus.

Annotated activities:
- Or51i1 acts causally upstream of or within G protein-coupled receptor signaling pathway [sequence alignment: PMID 14611657]
- Or51i1 acts causally upstream of or within sensory perception of smell [sequence alignment: PMID 14611657]
- Or51i1 has olfactory receptor activity [sequence alignment: PMID 14611657]
Other statements:
- Or51i1 (located in membrane) [sequence alignment: PMID 14611657]